L-methionine salvage cycle I (bacteria and plants)

Organisms with evidence: Bacillus subtilis subsp. subtilis str. 168, Bacillus subtilis, Homo sapiens, Saccharomyces cerevisiae, Escherichia coli str. K-12 substr. MG1655, Campylobacter jejuni, Vibrio cholerae, Helicobacter pylori 26695, Klebsiella pneumoniae, Escherichia coli ATCC 25922, Oryza sativa, Rhodospirillum rubrum, Arabidopsis thaliana, Klebsiella oxytoca, Solanum lycopersicum, Rattus norvegicus, Catharanthus roseus, Mus musculus, Paenarthrobacter nicotinovorans
Source: MetaCyc
The source copy stores no step order; order and directions below are inferred from shared metabolites.

Identifier: PWY-7528
Synonyms: L-methionine salvage cycle I (bacteria and plants),5'-methylthioadenosine cycle; MTA cycle; Yang cycle
Pathway class: L-methionine Salvage
Sub-pathways: S-methyl-5'-thioadenosine degradation I; spermidine biosynthesis I; S-adenosyl-L-methionine biosynthesis
Expected taxonomic range: Archaea; Bacteria; Viridiplantae
Key reactions: 5'-methylthioadenosine nucleosidase; MTR kinase; MTR kinase; 1,2-dihydroxy-5-(methylthio)pent-1-en-3-one:oxygen oxidoreductase (formate-forming)

Steps:
1. S-adenosyl-L-methionine + H+ => S-adenosyl 3-(methylsulfanyl)propylamine + CO2 (EC 4.1.1.50; SAMDECARB-RXN)
   enzyme: adenosylmethionine decarboxylase [Bacillus subtilis], encoded by speH (BSU29010)
   enzyme: S-adenosylmethionine decarboxylase, gene not recorded (protein α cleavage product of SpeD + β cleavage product of SpeD); cofactors: pyruvate, Mg2+; activated by Fe3+, Al3+, Li+, Co2+, Fe2+, Ca2+, Mn2+; inhibited by 5'-(dimethylsulfonio)-5'-deoxyadenosine (competitive), Zn2+, 9-[6(RS)-8-diamino-5,6,7,8-tetradeoxy-β-D-ribo-octofuranosyl]-9H-purin-6-amine, cyanoborohydride, methylglyoxalbis(guanylhydrazone) (competitive), 9-[6(RS)-C-carboxamido-5,6,7-trideoxy-β-D-ribo-octofuranosyl]-9H-purin-6-amine, 9-[6(S),9-diamino-5,6,7,8,9-pentadeoxy-β-D-ribo-nonafuranosyl]-9H-purin-6-amine, 5'-[(3-aminopropyl)methylamino]-5'-deoxyadenosine, spermidine, 5'-[(3-aminopropyl)-amino]-5'-deoxyadenosine, borohydride, ethylglyoxalbis(guanylhydrazone) (competitive), 5'-(aminoiminomethyl)amino-5'-deoxyadenosine, S-adenosyl 3-(methylsulfanyl)propylamine (competitive), phenylhydrazine
   enzyme: S-adenosylmethionine decarboxylase, gene not recorded
   enzyme: S-adenosylmethionine decarboxylase, gene not recorded (protein S-adenosylmethionine decarboxylase, β chain + S-adenosylmethionine decarboxylase, α chain); activated by putrescine; inhibited by S-adenosyl 3-(methylsulfanyl)propylamine (competitive), methylglyoxalbis(guanylhydrazone), semicarbazide, brocresine
   enzyme: S-adenosylmethionine decarboxylase [Bacillus subtilis], encoded by speD
   enzyme: S-adenosylmethionine decarboxylase [Homo sapiens], encoded by AMD1
   enzyme: S-adenosylmethionine decarboxylase [Saccharomyces cerevisiae], encoded by SPE2
   enzyme: S-adenosylmethionine decarboxylase [Escherichia coli], encoded by speD
2. putrescine + S-adenosyl 3-(methylsulfanyl)propylamine <=> H+ + spermidine + S-methyl-5'-thioadenosine (EC 2.5.1.16; SPERMIDINESYN-RXN)
   enzyme: spermidine synthase [Homo sapiens], encoded by SRM (P19623)
   enzyme: spermidine synthase [Escherichia coli], encoded by speE (b0121); inhibited by spermidine, p-hydroxymercuribenzoate, S-adenosyl-1,8-diamino-3-thiooctane, N-ethylmaleimide, dicyclohexylamine; located in cytosol
   enzyme: spermidine synthase [Saccharomyces cerevisiae], encoded by SPE3 (YPR069C)
   enzyme: spermidine synthase, gene not recorded
   enzyme: spermidine synthase [Bacillus subtilis], encoded by speE
3. S-methyl-5'-thioadenosine + H2O => 5-(methylsulfanyl)-α-D-ribose + adenine (EC 3.2.2.9, 3.2.2.16; METHYLTHIOADENOSINE-NUCLEOSIDASE-RXN)
   enzyme: 5'-methylthioadenosine nucleosidase [Campylobacter jejuni], encoded by pfs (Cj0117)
   enzyme: 5'-methylthioadenosine nucleosidase [Vibrio cholerae], encoded by mtnN (VC_2379)
   enzyme: 5'-methylthioadenosine nucleosidase [Helicobacter pylori], encoded by mqnB (HP_0089); inhibited by formycin A (irreversible), tris
   enzyme: MTA nucleosidase, gene not recorded (protein MTA nucleosidase subunit); inhibited by sinefungin, 3-deazaadenine, EHNA, adenine (competitive), (S)-9-(2,3-dihydroxypropyl)-adenine, adenosine 5'-carboxamide, decoyinine
   enzyme: 5'-methylthioadenosine nucleosidase [Klebsiella pneumoniae], encoded by mtnN (Q9R4A1)
   enzyme: 5'-methylthioadenosine nucleosidase [Bacillus subtilis], encoded by mtnN (BSU27270)
   enzyme: 5'-methylthioadenosine nucleosidase [Escherichia coli], encoded by mtn (b0159); inhibited by S-adenosyl-L-homocysteine, 5'-(p-nitrophenyl)thioadenosine (competitive), 5'-n-propylthioadenosine; located in cytosol
   enzyme: 5'-methylthioadenosine nucleosidase [Escherichia coli ATCC 25922], encoded by mtnN (C3TPS2)
4. ATP + 5-(methylsulfanyl)-α-D-ribose => H+ + ADP + S-methyl-5-thio-α-D-ribose 1-phosphate (EC 2.7.1.100; 5-METHYLTHIORIBOSE-KINASE-RXN)
   enzyme: MTR kinase, gene not recorded; inhibited by S-adenosyl-L-homocysteine, 4-(methylsulfanyl)-2-oxobutanoate, p-hydroxymercuribenzoate (irreversible), ADP, adenine
   enzyme: 5'-methylthioribose kinase [Klebsiella pneumoniae], encoded by mtnK (Q9F0P1)
   enzyme: MTR kinase [Oryza sativa], encoded by MTK1 (Os04g0669800)
   enzyme: MTR kinase [Escherichia coli ATCC 25922], encoded by mtnK (A0A066SUF2)
5. S-methyl-5-thio-α-D-ribose 1-phosphate <=> 5-(methylsulfanyl)-ribulose 1-phosphate (EC 5.3.1.23; 5.3.1.23-RXN)
   enzyme: methylthioribose-1-phosphate isomerase [Rhodospirillum rubrum], encoded by mtnA (Rru_A0360)
   enzyme: 5-methylthioribose-1-phosphate isomerase [Klebsiella pneumoniae], encoded by mtnA (KPK_3949)
   enzyme: 5-methylthioribose-1-phosphate isomerase, gene not recorded
   enzyme: 5-methylthioribose-1-phosphate isomerase [Arabidopsis thaliana], encoded by MTI1
   enzyme: 5-methylthioribose-1-phosphate isomerase [Escherichia coli ATCC 25922], encoded by mtnA (J7QBE0)
6. 5-(methylsulfanyl)-ribulose 1-phosphate => 5-(methylsulfanyl)-2,3-dioxopentyl 1-phosphate + H2O (EC 4.2.1.109; R145-RXN)
   enzyme: 5-methylthioribulose-1-phosphate dehydratase, gene not recorded (protein dehydratase-enolase-phosphatase)
   enzyme: methylthioribulose-1-phosphate dehydratase [Bacillus subtilis], encoded by mtnB (BSU13610)
   enzyme: 5-methylthioribulose-1-phosphate dehydratase [Arabidopsis thaliana], encoded by DEP1
7. 5-(methylsulfanyl)-2,3-dioxopentyl 1-phosphate => H+ + 2-hydroxy-5-(methylsulfanyl)-3-oxopent-1-enyl 1-phosphate (EC 5.3.2.5; R82-RXN)
   enzyme: 2,3-diketo-5-methylthiopentyl-1-phosphate enolase [Bacillus subtilis], encoded by mtnW (BSU13590)
   enzyme: 2,3-diketo-5-methylthio-1-phosphopentane enolase [Klebsiella oxytoca], encoded by mtnC (Q48389); cofactors: Mg2+
   enzyme: 2,3-diketo-5-methylthio-1-phosphopentane enolase, gene not recorded (protein dehydratase-enolase-phosphatase)
   enzyme: 2,3-diketo-5-methylthio-1-phosphopentane enolase [Arabidopsis thaliana], encoded by DEP1
8. 2-hydroxy-5-(methylsulfanyl)-3-oxopent-1-enyl 1-phosphate + H2O => 1,2-dihydroxy-5-(methylsulfanyl)pent-1-en-3-one + phosphate (EC 3.1.3.87; R83-RXN)
   enzyme: 2-hydroxy-3-keto-5-methylthio-phosphopentene phosphatase, gene not recorded (protein dehydratase-enolase-phosphatase)
   enzyme: 2-hydroxy-3-keto-5-methylthiopentenyl-1- phosphate phosphatase [Bacillus subtilis], encoded by mtnX (BSU13600)
   enzyme: 2-hydroxy-3-keto-5-methylthio-phosphopentene phosphatase [Klebsiella oxytoca], encoded by mtnC (Q48389); cofactors: Mg2+
   enzyme: 2-hydroxy-3-keto-5-methylthio-phosphopentene phosphatase [Arabidopsis thaliana], encoded by DEP1
9. 1,2-dihydroxy-5-(methylsulfanyl)pent-1-en-3-one + oxygen => H+ + 4-(methylsulfanyl)-2-oxobutanoate + formate (EC 1.13.11.54; R147-RXN)
   enzyme: 1,2-dihydroxy-5-(methylthio)pent-1-en-3-one:oxygen oxidoreductase (formate-forming) [Oryza sativa], encoded by ARD1 (Os10g0419400)
   enzyme: acireductone dioxygenase [iron(II)-requiring] [Klebsiella oxytoca], encoded by mtnD (Q9ZFE7); cofactors: Fe2+
10. L-glutamine + 4-(methylsulfanyl)-2-oxobutanoate <=> 2-oxoglutaramate + L-methionine (EC 2.6.1.117; RXN-15650)
   enzyme: 2-oxo-4-methylthiobutanoate-glutamine aminotransferase, gene not recorded (protein 2-oxo-4-methylthiobutanoate-glutamine aminotransferase monomer)
   enzyme: 2-oxo-4-methylthiobutanoate-glutamine aminotransferase [Bacillus subtilis], encoded by mtnE (BSU13580)
   enzyme: 2-oxo-4-methylthiobutanoate aminotransferase [Homo sapiens], encoded by CCBL1 (Q16773); cofactors: pyridoxal 5'-phosphate
   enzyme: 2-oxo-4-methylthiobutanoate aminotransferase [Solanum lycopersicum], encoded by 101251438 (A0A3Q7IS73)
11. ATP + L-methionine + H2O => S-adenosyl-L-methionine + phosphate + diphosphate (EC 2.5.1.6; S-ADENMETSYN-RXN)
   enzyme: methionine adenosyltransferase, gene not recorded; cofactors: Co2+, Mn2+, Mg2+; activated by ammonium, K+; inhibited by GTP, cycloleucine, diphosphate, phosphate, S-adenosyl-L-methionine, ADP, L-ethionine, CTP, triphosphate
   enzyme: methionine adenosyltransferase [Saccharomyces cerevisiae], encoded by sam2 (YDR502C)
   enzyme: methionine adenosyltransferase [Saccharomyces cerevisiae], encoded by sam1 (YLR180W); cofactors: Mg2+, K+; activated by S-adenosyl-L-methionine; inhibited by GTP (competitive), cycloleucine (competitive), diphosphate (competitive), triphosphate (competitive), S-adenosyl-L-methionine, (2S)-2-aminohex-4-ynoate (competitive), trifluoromethionine (competitive), (2S,4Z)-2-aminohex-4-enoate (competitive)
   enzyme: S-adenosylmethionine synthase [Homo sapiens], encoded by MAT2B (MSTP045) + MAT2A (P31153)
   enzyme: methionine adenosyltransferase [Helicobacter pylori], encoded by metK (HP_0197); cofactors: Mg2+
   enzyme: methionine adenosyltransferase [Rattus norvegicus], encoded by Mat1a (P13444); inhibited by diphosphate, S-adenosyl-L-methionine
   enzyme: S-adenosylmethionine synthetase [Homo sapiens], encoded by MAT1A (Q00266)
   enzyme: methionine adenosyltransferase [Arabidopsis thaliana], encoded by SAM1 (At1g02500)
   enzyme: methionine adenosyltransferase [Oryza sativa], encoded by SAMS2 (Os01g0323600)
   enzyme: methionine adenosyltransferase [Escherichia coli], encoded by metK (b2942); cofactors: K+, Mg2+; inhibited by diimidotriphosphate (competitive), adenylyl-imidodiphosphate (competitive), UO2+, phosphate (noncompetitive), diphosphate (noncompetitive), triphosphate (competitive), L-norleucine, S-adenosyl-L-methionine (competitive), 3-(sulfanylcarbamoyl)-L-alanine (competitive); located in cytosol
   enzyme: S-adenosylmethionine synthetase [Bacillus subtilis], encoded by metK (BSU30550); cofactors: Mg2+; activated by K+ (allosteric)
   enzyme: methionine adenosyltransferase [Catharanthus roseus], encoded by SAMS1; located in cytoplasm
12. 2-oxoglutaramate + H2O => 2-oxoglutarate + ammonium (EC 3.5.1.3, 3.5.1.111; RXN-13072)
   enzyme: 2-oxoglutaramate amidase [Bacillus subtilis], encoded by mtnU (BSU13570)
   enzyme: 2-oxoglutaramate amidase [Solanum lycopersicum], encoded by Solyc08g062190.2 (K4CL08)
   enzyme: 2-oxoglutaramate ω-amidase [Mus musculus], encoded by Nit2 (Q9JHW2); activated by succinamate
   enzyme: 2-ketoglutaramate amidase [Arthrobacter nicotinovorans], encoded by ORF77 (Q93NG1)
   enzyme: 2-oxoglutaramate amidase [Escherichia coli], encoded by yafV (b0219); located in cytosol
   follows step 10

Genes (40): speH, speD, AMD1, SPE2, SRM, speE, SPE3, pfs, mtnN, mqnB, mtn, mtnK, MTK1, mtnA, MTI1, mtnB, DEP1, mtnW, mtnC, mtnX, ARD1, mtnD, mtnE, CCBL1, 101251438, sam2, sam1, MAT2B, MAT2A, metK, Mat1a, MAT1A, SAM1, SAMS2, SAMS1, mtnU, Solyc08g062190.2, Nit2, ORF77, yafV
